Organism: Homo sapiens
Source: ICELLNET, functional category of intercellular communication
Parent category: receptor

Members (7):
FGFR1, FGFR2, FGFR3, FGFR4, FGFRL1, NRP1, TGFBR3

Category: growth factor fgf family